CPD-19793 (cpd36793) in ModelSEED biochemistry

formula C95H160N3O45P6R, charge -6; SMILES *C[C@H](O)[C@H](O)[C@H](O)COP(=O)([O-])OC[C@H](O)[C@H](O)[C@@H](COP(=O)([O-])OC[C@@H](O)COP(=O)([O-])OC[C@@H](O)COP(=O)([O-])O[C@H]1[C@H](O)[C@H](NC(C)=O)[C@H](OC2[C@@H](CO)O[C@H](OP(=O)([O-])OP(=O)([O-])OC/C=C(/C)CC/C=C(/C)CC/C=C(/C)CC/C=C(/C)CC/C=C(/C)CC/C=C(/C)CC/C=C(/C)CC/C=C(/C)CC/C=C(\C)CC/C=C(\C)CCC=C(C)C)[C@H](NC(C)=O)[C@H]2O)O[C@@H]1CO)O[C@H]1O[C@H](CO)[C@@H](O)[C@H](O)[C@H]1NC(C)=O

Synonyms: (Rib-ol-P)n-[2-(alphaGlcNac)-Rib-ol-P]-Gro-P-Gro-P-ManNAc-GlcNAc-PP-undecaprenol

MetaCyc CPD-19793

Formed in:
- UDP-N-acetylglucosamine + CPD-19303 <=> UDP + H+ + CPD-19793 (rxn45439, EC 2.4.1.70)
Consumed in:
- UDP-N-acetylglucosamine + CPD-19793 <=> UDP + H+ + CPD-19311 (rxn41677, EC 2.4.1.355)